A KEGG ortholog group

[Functional classification]
KEGG Orthology (KO) > Brite Hierarchies > Protein families: metabolism > Polyketide biosynthesis proteins
Enzymes > 2. Transferases > 2.3  Acyltransferases > 2.3.1  Transferring groups other than aminoacyl groups > 2.3.1.289  aureothin polyketide synthase system
Polyketide biosynthesis proteins > Polyketide synthase (PKS) > Modular type I PKS > cis-AT PKS > Aureothin PKS

This ortholog is aureothin polyketide synthase system AurC.
KEGG ortholog K23746
Symbol: aurC
EC: 2.3.1.289

[Cross-references]
COG: COG3321

[References]
He J and Hertweck C. Iteration as programmed event during polyketide assembly; molecular analysis of the aureothin biosynthesis gene cluster. Chem Biol 10:1225-32 (2003) doi:10.1016/j.chembiol.2003.11.009
